Tricarboxylic acid cycle in Nocardioides sp. (strain ATCC BAA-499 / JS614)

Class: Carbohydrate metabolism

Sub-pathway: succinate from succinyl-CoA (ligase route)
Step 1 of 1: Succinate--CoA ligase [ADP-forming] subunit beta, gene sucC (Noca_3590), UniProt A1SMQ5, EC 6.2.1.5
  succinyl-CoA + ADP + phosphate => succinate + ATP + CoA [RHEA:17661]
  succinyl-CoA + GDP + phosphate => GTP + succinate + CoA [RHEA:22120]
  Cofactors: Mg(2+)
  Function: Succinyl-CoA synthetase functions in the citric acid cycle (TCA), coupling the hydrolysis of succinyl-CoA to the synthesis of either ATP or GTP and thus represents the only step of substrate-level phosphorylation in the TCA. The beta subunit provides nucleotide specificity of the enzyme and binds the substrate succinate, while the binding sites for coenzyme A and phosphate are found in the alpha subunit.
  Evidence for the pathway: by sequence model
